Spermidine biosynthesis in Xanthomonas campestris pv. campestris (strain B100)

Class: Amine and polyamine biosynthesis

Sub-pathway: spermidine from putrescine
Step 1 of 1: Polyamine aminopropyltransferase, gene speE (xcc-b100_4056), UniProt B0RXN7, EC 2.5.1.16
  S-adenosyl 3-(methylsulfanyl)propylamine + putrescine = S-methyl-5'-thioadenosine + spermidine + H(+) [RHEA:12721]
  Location: Cytoplasm
  Function: Catalyzes the irreversible transfer of a propylamine group from the amino donor S-adenosylmethioninamine (decarboxy-AdoMet) to putrescine (1,4-diaminobutane) to yield spermidine.
  Evidence for the pathway: by sequence model
